Category: Acid sphingomyelinase
Organism: Homo sapiens
Source: UniProt family, family

Members (3):
- SMPD1, SMPDL3A, SMPDL3B